MNXR158717: HMR 3520

Reaction: (R)-carnitine (MNXM1105737) [side 1] + O-4,8-dimethylnonanoyl-(R)-carnitine (MNXM8138) [side 2] = (R)-carnitine (MNXM1105737) [side 2] + O-4,8-dimethylnonanoyl-(R)-carnitine (MNXM8138) [side 1]
Mass and charge balanced. Transport between compartments.

The same reaction in each source database:
- BiGG HMR_3520 (HMR 3520): L-Carnitine [cytosol] + 4,8 dimethylnonanoyl carnitine [mitochondrion] = L-Carnitine [mitochondrion] + 4,8 dimethylnonanoyl carnitine [cytosol]
